Host-mediated modulation of intestinal microbiota composition enabled by ace2 Drer
Organism: Danio rerio
Type: Gene Ontology causal activity model
Gene products: ace2

Activities:
1. activity of ace2 [PMID 40813900]
   is causally upstream of or within host-mediated modulation of intestinal microbiota composition [PMID 40813900]

2. activity of ace2 [PMID 40813900]
   is causally upstream of or within regulation of glucose metabolic process [PMID 40813900]